iJN746: Lysine Metabolism
Organism: Pseudomonas putida KT2440
21 reactions and 24 genes.

reaction | equation | compartment | EC | gene rule | PMID
LYStex: L-lysine transport via diffusion (extracellular to periplasm) | L-Lysine [extracellular space] ⇌ L-Lysine [periplasm] | several | - | oprD | -
LYSabcpp: L-lysine transport via ABC system (periplasm) | ATP [cytosol] + H2O [cytosol] + L-Lysine [periplasm] → ADP [cytosol] + H+ [cytosol] + L-Lysine [cytosol] + Phosphate [cytosol] | several | 3.6.3.21 | (PP_4484 and PP_4483 and PP_4485 and PP_4486) or (PP_3594 and PP_3593 and PP_3596 and PP_3597) or (PP_0281 and PP_0282 and PP_0283 and PP_0280) | -
LYSDC: Lysine decarboxylase | H+ + L-Lysine → 1,5-Diaminopentane + CO2 | cytosol | 4.1.1.18 | - | -
LYSMO: Lysine oxygenase | L-Lysine + O2 → 5-Aminopentanamide + CO2 + H2O + H+ | cytosol | 1.13.12.2 | PP_0383 | -
APENTAMAH | 5-Aminopentanamide + H2O → 5-Aminopentanoate + Ammonia | cytosol | 3.5.1.30 | PP_0382 | -
APTNAT: 5-aminopentanoate:2-oxoglutarate aminotransferase | 5-Aminopentanoate + 2-Oxoglutarate ⇌ L-Glutamate + 5-Oxopentanoate | cytosol | 2.6.1.48 | gabT | -
AATA: 2 aminoadipate transaminase | 2 Oxoadipate + L-Glutamate ⇌ L 2 Aminoadipate + 2-Oxoglutarate | cytosol | 2.6.1.39 | - | -
DLYSOXGAT: D Lysine2 oxoglutarate aminotransferase | 2-Oxoglutarate + D-Lysine ⇌ 6-Amino-2-oxohexanoate + D-Glutamate | cytosol | - | tyrB-2 | -
AOXHEXCYCL: PPD2CSPp spontaneous cyclization reaction | 6-Amino-2-oxohexanoate ⇌ Delta1-Piperideine-2-carboxylate + H2O | cytosol | - | - | -
1PPDCRc: L PipecolateNADP 2 oxidoreductase | Delta1-Piperideine-2-carboxylate + H+ + NADPH → L-pipecolic acid; piperidine-2-carboxylic acid + NADP+ | cytosol | 1.5.1.1, 1.5.1.25, 1.5.1.21 | PP_3591 | -
LPCOXc: L Pipecolateoxygen 1 6 oxidoreductase | L-pipecolic acid; piperidine-2-carboxylic acid + O2 → Hydrogen peroxide + H+ + 2,3,4,5-Tetrahydropyridine-2-carboxylate | cytosol | 1.5.3.7 | PP_5257 | -
AADSACYCL: AAPSAS | H2O + H+ + 2,3,4,5-Tetrahydropyridine-2-carboxylate ⇌ L 2 Aminoadipate 6 semialdehyde | cytosol | 1.4.1.18, 1.2.1.31 | - | -
AASAD3: L-aminoadipate-semialdehyde dehydrogenase (NADH) | L 2 Aminoadipate 6 semialdehyde + H2O + NAD+ → L 2 Aminoadipate + 2 H+ + NADH | cytosol | 1.2.1.31 | PP_5258 | -
DLYSPYRAT: D Lysinepyruvate aminotransferase | D-Lysine + Pyruvate ⇌ 6-Amino-2-oxohexanoate + D-Alanine | cytosol | - | tyrB-2 | -
OXPTNDH: Glutarate-semialdehyde:NAD+ oxidoreductase | H2O + NAD+ + 5-Oxopentanoate ⇌ Glutarate + 2 H+ + NADH | cytosol | 1.2.1.20 | gabD | -
GLCOAS: Glutaryl-CoA synthetase | ATP + CoA + Glutarate → ADP + Glutaryl-CoA mitochondria + Phosphate | cytosol | 6.2.1.6 | - | -
GLUTCOADHc: Glutaryl-CoA dehydrogenase (citosol) | FAD + Glutaryl-CoA mitochondria + H+ → Crotonoyl-CoA + CO2 + FADH2 | cytosol | 1.3.8.6, 1.3.99.7 | gcdH | -
LYSRC: Lysine racemase | L-Lysine ⇌ D-Lysine | cytosol | 5.1.1.5, 5.1.1.9 | - | -
ORNabcpp: Ornithine transport via ABC system (periplasm) | ATP [cytosol] + H2O [cytosol] + Ornithine [periplasm] → ADP [cytosol] + H+ [cytosol] + Ornithine [cytosol] + Phosphate [cytosol] | several | 3.6.3.21 | PP_4484 and PP_4483 and PP_4485 and PP_4486 | -
OXOADLR: 2 Oxoadipatelipoamde 2 oxidoreductase decarboxylating and acceptor succinylating | 2 Oxoadipate + H+ + Lipoamide → S-Glutaryldihydrolipoamide + CO2 | cytosol | 1.2.4.2 | kgdB | -
GLCOASYNT: Glutaryl CoAdihydrolipoamide S succinyltransferase | S-Glutaryldihydrolipoamide + CoA → Dihydrolipoamide + Glutaryl-CoA mitochondria | cytosol | 2.3.1.61 | sucA | -